Pathway figure: TLR3/TICAM-1 signaling in tumor cell RIP3-dependent necroptosis
Paper: TLR3/TICAM-1 signaling in tumor cell RIP3-dependent necroptosis. Tsukasa Seya, et al. Oncoimmunology. 2012 Sep 1;1(6):917-923. PMC3489747
Automatic matches of the figure's words to Homo sapiens gene names (unchecked): TBK1, FADD, COMP, IRF3

Caption: Figure 2. Necroptosis induced by the DAI pathway. Cell survival (left panel) and cell death (right panel) signals transmitted by the DNA-dependent activator of IFN-regulatory factors (DAI) are schematically depicted. Pro-survival signaling involves the activation of IRF-3 and NFκB to support antiviral responses (left panel). Type I IFNs and inflammatory cytokines are the main effectors induced by IRF-3/NFκB activation. In contrast, DAI activates RIP3 to induce necroptosis during viral infection, provided that caspases are inhibited. When viruses express caspase inhibitors, the RIP1/RIP3 necrosome plays a dominant role in the activation of cell death via necroptosis (right panel). If caspase-8 is active, RIP3 should get inactivated and apoptosis should be the dominant phenotype, though this scheme has not yet been experimentally confirmed. The mechanisms determining the choice between these two signaling pathways are unknown.
